Essential gaps in key Y
An experimentally-supported genome-scale metabolic network reconstruction for Yersinia pestis CO92. Pep Charusanti, et al. BMC Syst Biol. 2011;5:163-163. PMC3220653, F2

Essential gaps in key Y. pestis CO92 metabolic pathways. A. The last step during each fatty acid elongation cycle involves the reduction of an enoyl-ACP intermediate. In other Enterobacteria such as E. coli and S. Typhimurium, FabI catalyzes this step; however, the current annotation of the YP CO92 genome does not contain fabI. B. The enzyme ArgD catalyzes the sixth step in the nine-step lysine biosynthesis pathway, but argD (YPO0170) is disrupted in YP CO92. YPO1962 has the greatest homology to YPO0170 within the Y. pestis CO92 genome, and we hypothesize here that YPO1962 can replace the function of YPO0170. Note: although each reaction in each pathway is depicted as unidirectional, some are reversible.
